One subsystem of OptFlux repository model iAL1006, a genome-scale metabolic model of an organism that the file does not name: 16 reactions and 16 genes.

- NAD(+)_C21H27N7O14P2 + L-proline_C5H9NO2 -> NADH_C21H29N7O14P2 + (S)-1-pyrroline-5-carboxylate_C5H7NO2 in the mitochondria. proline dehydrogenase (EC 1.5.99.8), encoded by Pc13g01340 or Pc21g19930.
- glycine_C2H5NO2 + succinyl-CoA_C25H40N7O19P3S -> coenzyme A_C21H36N7O16P3S + CO2_CO2 + 5-aminolevulinate_C5H9NO3 in the mitochondria. succinyl-CoA:glycine C-succinyltransferase (decarboxylating) (EC 2.3.1.37), encoded by Pc22g13500.
- coproporphyrinogen III_C36H44N4O8 [mitochondria] + O2_O2 [mitochondria] -> 2 H2O_H2O [cytosol] + protoporphyrinogen_C34H40N4O4 [cytosol] + 2 CO2_CO2 [mitochondria]. coproporphyrinogen:oxygen oxidoreductase(decarboxylating) (EC 1.3.3.3), encoded by Pc12g05380.
- H2O_H2O + 4 porphobilinogen_C10H14N2O4 -> 4 NH3_H3N + hydroxymethylbilane_C40H46N4O17 in the cytosol. porphobilinogen:(4-[2-carboxyethyl]-3-[carboxymethyl]pyrrol-2-yl)methyltransferase (hydrolysing) (EC 2.5.1.61), encoded by Pc21g06870 or Pc22g16690.
- hydroxymethylbilane_C40H46N4O17 -> H2O_H2O + uroporphyrinogen III_C40H44N4O16 in the cytosol. hydroxymethylbilane hydro-lyase(cyclizing) (EC 4.2.1.75), encoded by Pc22g01660.
- uroporphyrinogen III_C40H44N4O16 -> coproporphyrinogen III_C36H44N4O8 + 4 CO2_CO2 in the cytosol. uroporphyrinogen-III carboxy-lyase (EC 4.1.1.37), encoded by Pc16g10100.
- uroporphyrinogen III_C40H44N4O16 + S-adenosyl-L-methionine_C15H22N6O5S -> precorrins + S-adenosyl-L-homocysteine_C14H20N6O5S in the cytosol. S-adenosyl-L-methionine:uroporphyrinogen-III C-methyltransferase (EC 2.1.1.107), encoded by Pc20g03160 or Pc20g01650.
- precorrins + NAD(+)_C21H27N7O14P2 -> sirohydrochlorin_C42H46N4O16 + NADH_C21H29N7O14P2 in the cytosol. S-adenosyl-L-methionine:uroporphyrin-III C-methyltransferase (EC 1.3.1.76), encoded by Pc20g01650.
- sirohydrochlorin_C42H46N4O16 -> siroheme in the cytosol. S-adenosyl-L-methionine:uroporphyrin-III C-methyltransferase (EC 4.99.1.4), encoded by Pc20g01650.
- 2 protoporphyrinogen_C34H40N4O4 [cytosol] + 3 O2_O2 [mitochondria] -> 6 H2O_H2O [mitochondria] + 2 protoporphyrin_C34H34N4O4 [mitochondria]. protoporphyrinogen-IX:oxygen oxidoreductase (EC 1.3.3.4), encoded by Pc22g13300.
- protoporphyrin_C34H34N4O4 -> heme b_C34H32FeN4O4 in the mitochondria. protoheme ferro-lyase (protoporphyrin-forming) (EC 4.99.1.1), encoded by Pc22g15520.
- heme b_C34H32FeN4O4 -> heme o_C49H58FeN4O5 in the mitochondria. heme A farnesyltransferase (EC 2.5.1.-), encoded by Pc13g08110.
- heme o_C49H58FeN4O5 -> heme a_C49H56FeN4O6 in the mitochondria. cytochrome oxidase assembly factor COX15, encoded by Pc12g09270.
- L-glutamyl-tRNA(Glu) + NADPH_C21H30N7O17P3 -> transfer RNA + (S)-4-amino-5-oxopentanoate_C5H9NO3 + NADP(+)_C21H28N7O17P3 in the cytosol. L-glutamate-semialdehyde: NADP+ oxidoreductase (L-glutamyl-tRNA(Glu)-forming) (EC 1.2.1.70), no gene assigned.
- (S)-4-amino-5-oxopentanoate_C5H9NO3 -> 5-aminolevulinate_C5H9NO3 in the cytosol. (S)-4-amino-5-oxopentanoate 4,5-aminomutase (EC 5.4.3.8), encoded by Pc13g13140.
- 2 5-aminolevulinate_C5H9NO3 -> 2 H2O_H2O + porphobilinogen_C10H14N2O4 in the cytosol. 5-aminolevulinate hydro-lyase (adding 5-aminolevulinate and cyclizing; porphobilinogen-forming) (EC 4.2.1.24), encoded by Pc16g01700.

Genes: Pc13g01340, Pc21g19930, Pc22g13500, Pc22g01660, Pc16g10100, Pc16g01700, Pc21g06870, Pc22g16690, Pc22g15520, Pc13g08110, Pc12g05380, Pc22g13300, Pc20g01650, Pc13g13140, Pc12g09270, Pc20g03160

Subsystem: Porphyrin and chlorophyll metabolism